Organism: Homo sapiens

Components:
- YPEL5 (Protein yippee-like 5, UniProt P62699)
- MAEA (E3 ubiquitin-protein transferase MAEA, UniProt Q7L5Y9)
- ARMC8 (Armadillo repeat-containing protein 8, UniProt Q8IUR7), 1 copy
- GID4 (Glucose-induced degradation protein 4 homolog, UniProt Q8IVV7), 1 copy
- RMND5B (E3 ubiquitin-protein transferase RMND5B, UniProt Q96G75)
- RANBP9 (Ran-binding protein 9, UniProt Q96S59), 1 copy
- WDR26 (WD repeat-containing protein 26, UniProt Q9H7D7)
- GID8 (Glucose-induced degradation protein 8 homolog, UniProt Q9NWU2), 1 copy
- MKLN1 (Muskelin, UniProt Q9UL63)

PDB structures: 7NSC
EMDB maps: EMD-12564, EMD-12537, EMD-12545, EMD-12542, EMD-12547
Evidence: biological system reconstruction evidence based on inference from background scientific knowledge used in manual assertion (ECO:0005547)
References: PMID 33905682, PMID 35682545

Complex: GID E3 ubiquitin ligase complex, RMND5B-RANBP9 variant
Complex Portal accession: CPX-7901
Also called: C-terminal to LisH complex; CTLH complex; Glucose-induced degradation deficient complex

E3 ubiquitin ligase complex that triggers polyubiquitylation and subsequent proteasomal degradation of selected substrates. The complex functions as a specific N-recognin of the Pro/N-degron pathway, binding substrates with N-terminal proline residues.

Properties: A scaffold formed by RanBP9-GID8-ARMC8 binds the Gid2/RMND5A and Gid9/MAEA RING heterodimer, and the GID4 substrate receptor. WDR26 has the ability to stimulate oligomeric complex formation. The RING domain heterodimer binds the E2 enzyme UBE2H (P62256) and stimulates E2-catalyzed ubiquitin transfer to a recruited substrate. Tetrameric MKLN1 directly binds to RanBP9-GID8.

Gene Ontology: ubiquitin protein ligase activity (GO:0061630); proteasome-mediated ubiquitin-dependent protein catabolic process (GO:0043161); ubiquitin binding (GO:0043130); GID complex (GO:0034657)